RHEA:48380: alpha-D-galactosyl-(1->3)-beta-D-galactosyl-(1->4)-N-acetyl-beta-D-glucosaminyl-(1->3)-beta-D-galactosyl-(1->4)-beta-D-glucosyl-(1<->1')-ceramide + GDP-beta-L-fucose = a neolactoside IV(3)-alpha-Gal,III(3)-alpha-Fuc-nLc4Cer + GDP + H(+)

Left side:
- alpha-D-galactosyl-(1->3)-beta-D-galactosyl-(1->4)-N-acetyl-beta-D-glucosaminyl-(1->3)-beta-D-galactosyl-(1->4)-beta-D-glucosyl-(1<->1')-ceramide [α-D-Gal-(1→3)-β-D-Gal-(1→4)-β-D-GlcNAc-(1→3)-β-D-Gal-(1→4)-β-D-Glc-Cer]: CHEBI:90380; formula C36H60N2O28R2, charge 0; SMILES *C(=O)N[C@@H](CO[C@@H]1O[C@H](CO)[C@@H](O[C@@H]2O[C@H](CO)[C@H](O)[C@H](O[C@@H]3O[C@H](CO)[C@@H](O[C@@H]4O[C@H](CO)[C@H](O)[C@H](O[C@H]5O[C@H](CO)[C@H](O)[C@H](O)[C@H]5O)[C@H]4O)[C@H](O)[C@H]3NC(C)=O)[C@H]2O)[C@H](O)[C@H]1O)[C@@H](*)O
- GDP-beta-L-fucose [GDP-β-L-fucose(2−)]: CHEBI:57273; formula C16H23N5O15P2, charge -2; SMILES C[C@@H]1O[C@H](OP(=O)([O-])OP(=O)([O-])OC[C@H]2O[C@@H](n3cnc4c(=O)[nH]c(N)nc43)[C@H](O)[C@@H]2O)[C@@H](O)[C@H](O)[C@@H]1O
Right side:
- a neolactoside IV(3)-alpha-Gal,III(3)-alpha-Fuc-nLc4Cer [α-D-Gal-(1→3)-β-D-Gal-(1→4)-[α-L-Fuc-(1→3)]-β-D-GlcNAc-(1→3)-β-D-Gal-(1→4)-β-D-Glc-(1↔1')-Cer]: CHEBI:90381; formula C42H70N2O32R2, charge 0; SMILES *C(=O)N[C@@H](CO[C@@H]1O[C@H](CO)[C@@H](O[C@@H]2O[C@H](CO)[C@H](O)[C@H](O[C@@H]3O[C@H](CO)[C@@H](O[C@@H]4O[C@H](CO)[C@H](O)[C@H](O[C@H]5O[C@H](CO)[C@H](O)[C@H](O)[C@H]5O)[C@H]4O)[C@H](O[C@@H]4O[C@@H](C)[C@@H](O)[C@@H](O)[C@@H]4O)[C@H]3NC(C)=O)[C@H]2O)[C@H](O)[C@H]1O)[C@@H](*)O
- GDP [GDP(3−)]: CHEBI:58189; formula C10H12N5O11P2, charge -3; SMILES Nc1nc2c(ncn2[C@@H]2O[C@H](COP(=O)([O-])OP(=O)([O-])[O-])[C@@H](O)[C@H]2O)c(=O)[nH]1
- H(+) [hydron]: CHEBI:15378; formula H, charge 1; SMILES [H+]
Reaction SMILES (left to right): *C(=O)N[C@@H](CO[C@@H]1O[C@H](CO)[C@@H](O[C@@H]2O[C@H](CO)[C@H](O)[C@H](O[C@@H]3O[C@H](CO)[C@@H](O[C@@H]4O[C@H](CO)[C@H](O)[C@H](O[C@H]5O[C@H](CO)[C@H](O)[C@H](O)[C@H]5O)[C@H]4O)[C@H](O)[C@H]3NC(C)=O)[C@H]2O)[C@H](O)[C@H]1O)[C@@H](*)O.C[C@@H]1O[C@H](OP(=O)([O-])OP(=O)([O-])OC[C@H]2O[C@@H](N3/C=N\C4=C3N=C(N)NC4=O)[C@H](O)[C@@H]2O)[C@@H](O)[C@H](O)[C@@H]1O>>*C(=O)N[C@@H](CO[C@@H]1O[C@H](CO)[C@@H](O[C@@H]2O[C@H](CO)[C@H](O)[C@H](O[C@@H]3O[C@H](CO)[C@@H](O[C@@H]4O[C@H](CO)[C@H](O)[C@H](O[C@H]5O[C@H](CO)[C@H](O)[C@H](O)[C@H]5O)[C@H]4O)[C@H](O[C@@H]4O[C@@H](C)[C@@H](O)[C@@H](O)[C@@H]4O)[C@H]3NC(C)=O)[C@H]2O)[C@H](O)[C@H]1O)[C@@H](*)O.NC1=NC2=C(N=CN2[C@@H]2O[C@H](COP(=O)([O-])OP(=O)([O-])[O-])[C@@H](O)[C@H]2O)C(=O)N1.[H+]
Status: approved, chemically balanced.
General form of 1 reaction(s):
- a neolactoside IV3-a-Gal-nLc4Cer(d18:1(4E)) + GDP-beta-L-fucose = a neolactoside IV(3)-alpha-Gal,III(3)-alpha-Fuc-nLc4Cer(d18:1(4E)) + GDP + H(+) (RHEA:83467)

Enzymes curated in Swiss-Prot (7 proteins, 7 organisms):
- Mus musculus (Mouse): Fut9, 4-galactosyl-N-acetylglucosaminide 3-alpha-L-fucosyltransferase 9 (O88819; physiological direction left-to-right; experimental; PMID:12626397, PMID:16973732)
- Bos taurus (Bovine): FUT9, 4-galactosyl-N-acetylglucosaminide 3-alpha-L-fucosyltransferase 9 (Q8HZR2; physiological direction left-to-right; by similarity)
- Canis lupus familiaris (Dog) (Canis familiaris): FUT9, 4-galactosyl-N-acetylglucosaminide 3-alpha-L-fucosyltransferase 9 (Q659L1; physiological direction left-to-right; by similarity)
- Cricetulus griseus (Chinese hamster) (Cricetulus barabensis griseus): FUT9, 4-galactosyl-N-acetylglucosaminide 3-alpha-L-fucosyltransferase 9 (Q9JIG1; physiological direction left-to-right; by similarity)
- Homo sapiens (Human): FUT9, 4-galactosyl-N-acetylglucosaminide 3-alpha-L-fucosyltransferase 9 (Q9Y231; physiological direction left-to-right; by similarity)
- Pan troglodytes (Chimpanzee): FUT9, 4-galactosyl-N-acetylglucosaminide 3-alpha-L-fucosyltransferase 9 (Q659L0; physiological direction left-to-right; by similarity)
- Rattus norvegicus (Rat): Fut9, 4-galactosyl-N-acetylglucosaminide 3-alpha-L-fucosyltransferase 9 (Q99JB3; physiological direction left-to-right; by similarity)

Literature: PMID:12626397
